# DNA-3-methyladenine glycosylase I
EC 3.2.2.20
Class: Hydrolases > Glycosylases > Hydrolysing N-glycosyl compounds
Systematic name: alkylated-DNA glycohydrolase (releasing methyladenine and methylguanine)
Also called: deoxyribonucleate 3-methyladenine glycosidase I; 3-methyladenine DNA glycosylase I; DNA-3-methyladenine glycosidase I

Reaction
* Hydrolysis of alkylated DNA, releasing 3-methyladenine

Comment
* Involved in the removal of alkylated bases from DNA in Escherichia coli (cf. EC 2.1.1.63 methylated-DNA---[protein]-cysteine S-methyltransferase).

Orthologs
* DNA-3-methyladenine glycosylase I (tag, K01246): Arabidopsis AT1G13635, AT1G15970, AT1G75090, AT1G80850, AT3G12710, AT5G44680, AT5G57970; E. coli tag

History
* EC 3.2.2.20 created 1990, modified 2000

References
* Evensen G and Seeberg E. Adaptation to alkylation resistance involves the induction of a DNA glycosylase. Nature 296:773-5 (1982) PMID:7040984
* Karran P et al. Induction of a DNA glycosylase for N-methylated purines is part of the adaptive response to alkylating agents. Nature 296:770-3 (1982) PMID:7040983
* Thomas L et al. Two DNA glycosylases in Escherichia coli which release primarily 3-methyladenine. Biochemistry 21:1162-9 (1982) PMID:7041972
